Curated chemical-gene interactions, Comparative Toxicogenomics Database
Organism: Homo sapiens

Interactions in context:
- CYP2E1 protein results in increased oxidation of the compound (PMID 7747284)

Compound: tetrachlorophenol (MeSH C009408)
